Organism: Neisseria meningitidis serogroup B (strain ATCC BAA-335 / MC58)

Sub-pathway: 1-deoxy-D-xylulose 5-phosphate from D-glyceraldehyde 3-phosphate and pyruvate
Step 1 of 1: 1-deoxy-D-xylulose-5-phosphate synthase, gene dxs (NMB1867), UniProt Q9JXV7, EC 2.2.1.7
  D-glyceraldehyde 3-phosphate + pyruvate + H(+) = 1-deoxy-D-xylulose 5-phosphate + CO2 [RHEA:12605]
  Cofactors: Mg(2+), thiamine diphosphate
  Function: Catalyzes the acyloin condensation reaction between C atoms 2 and 3 of pyruvate and glyceraldehyde 3-phosphate to yield 1-deoxy-D-xylulose-5-phosphate (DXP).
  Evidence for the pathway: by sequence model

Pathway: 1-deoxy-D-xylulose 5-phosphate biosynthesis (metabolic intermediate biosynthesis) in Neisseria meningitidis serogroup B (strain ATCC BAA-335 / MC58).
